Organism: Xanthomonas campestris pv. campestris (strain B100)

Member: Phospho-N-acetylmuramoyl-pentapeptide-transferase, gene mraY (xcc-b100_3633), UniProt B0RVA7, EC 2.7.8.13
  UDP-N-acetyl-alpha-D-muramoyl-L-alanyl-gamma-D-glutamyl-meso-2,6-diaminopimeloyl-D-alanyl-D-alanine + di-trans,octa-cis-undecaprenyl phosphate = di-trans,octa-cis-undecaprenyl diphospho-N-acetyl-alpha-D-muramoyl-L-alanyl-D-glutamyl-meso-2,6-diaminopimeloyl-D-alanyl-D-alanine + UMP [RHEA:28386]
  Cofactors: Mg(2+)
  Location: Cell inner membrane; Multi-pass membrane protein
  Function: Catalyzes the initial step of the lipid cycle reactions in the biosynthesis of the cell wall peptidoglycan: transfers peptidoglycan precursor phospho-MurNAc-pentapeptide from UDP-MurNAc-pentapeptide onto the lipid carrier undecaprenyl phosphate, yielding undecaprenyl-pyrophosphoryl-MurNAc-pentapeptide, known as lipid I.
  Evidence for the pathway: by sequence model
Member: Biosynthetic peptidoglycan transglycosylase, gene mtgA (xcc-b100_1290), UniProt B0RQA5, EC 2.4.99.28
  [GlcNAc-(1->4)-Mur2Ac(oyl-L-Ala-gamma-D-Glu-L-Lys-D-Ala-D-Ala)](n)-di-trans,octa-cis-undecaprenyl diphosphate + beta-D-GlcNAc-(1->4)-Mur2Ac(oyl-L-Ala-gamma-D-Glu-L-Lys-D-Ala-D-Ala)-di-trans,octa-cis-undecaprenyl diphosphate = [GlcNAc-(1->4)-Mur2Ac(oyl-L-Ala-gamma-D-Glu-L-Lys-D-Ala-D-Ala)](n+1)-di-trans,octa-cis-undecaprenyl diphosphate + di-trans,octa-cis-undecaprenyl diphosphate + H(+) [RHEA:23708]
  Location: Cell inner membrane; Single-pass membrane protein
  Evidence for the pathway: by sequence model
Member: UDP-N-acetylglucosamine 1-carboxyvinyltransferase, gene murA (xcc-b100_1365), UniProt B0RQI0, EC 2.5.1.7
  phosphoenolpyruvate + UDP-N-acetyl-alpha-D-glucosamine = UDP-N-acetyl-3-O-(1-carboxyvinyl)-alpha-D-glucosamine + phosphate [RHEA:18681]
  Location: Cytoplasm
  Function: Cell wall formation. Adds enolpyruvyl to UDP-N-acetylglucosamine.
  Evidence for the pathway: by sequence model
Member: UDP-N-acetylenolpyruvoylglucosamine reductase, gene murB (xcc-b100_2478), UniProt B0RTS4, EC 1.3.1.98
  UDP-N-acetyl-alpha-D-muramate + NADP(+) = UDP-N-acetyl-3-O-(1-carboxyvinyl)-alpha-D-glucosamine + NADPH + H(+) [RHEA:12248]
  Cofactors: FAD
  Location: Cytoplasm
  Function: Cell wall formation.
  Evidence for the pathway: by sequence model
Member: UDP-N-acetylmuramate--L-alanine ligase, gene murC (xcc-b100_3630), UniProt B0RVA4, EC 6.3.2.8
  UDP-N-acetyl-alpha-D-muramate + L-alanine + ATP = UDP-N-acetyl-alpha-D-muramoyl-L-alanine + ADP + phosphate + H(+) [RHEA:23372]
  Location: Cytoplasm
  Function: Cell wall formation.
  Evidence for the pathway: by sequence model
Member: UDP-N-acetylglucosamine--N-acetylmuramyl-(pentapeptide) pyrophosphoryl-undecaprenol N-acetylglucosamine transferase, gene murG (xcc-b100_3631), UniProt B0RVA5, EC 2.4.1.227
  di-trans,octa-cis-undecaprenyl diphospho-N-acetyl-alpha-D-muramoyl-L-alanyl-D-glutamyl-meso-2,6-diaminopimeloyl-D-alanyl-D-alanine + UDP-N-acetyl-alpha-D-glucosamine = di-trans,octa-cis-undecaprenyl diphospho-[N-acetyl-alpha-D-glucosaminyl-(1->4)]-N-acetyl-alpha-D-muramoyl-L-alanyl-D-glutamyl-meso-2,6-diaminopimeloyl-D-alanyl-D-alanine + UDP + H(+) [RHEA:31227]
  Location: Cell inner membrane; Peripheral membrane protein; Cytoplasmic side
  Evidence for the pathway: by sequence model

Pathway: peptidoglycan biosynthesis (cell wall biogenesis) in Xanthomonas campestris pv. campestris (strain B100).
